RPP30: pathway-derived functional interactions
Reactome functional interaction network. Organism: Homo sapiens.

RPP30 is acted on by [activation, same complex, shared input] CSNK1D, CSNK1E.
RPP30 is acted on by [activation] BUD23.
RPP30 is acted on by [catalysis, same complex, shared input] NOB1.
RPP30 is functionally linked, without direction, to [same complex] BYSL, FAU, LTV1, PNO1, POP1, POP4, POP5, POP7, RIOK1, RIOK2, RPP14, RPP21, RPP25, RPP38, RPP40, RPS10, RPS11, RPS12, RPS13, RPS14, RPS15, RPS15A, RPS16, RPS17, RPS18, RPS19, RPS2, RPS20, RPS21, RPS23, RPS24, RPS25, RPS26, RPS27, RPS27A, RPS28, RPS29, RPS3, RPS3A, RPS4X, RPS4Y1, RPS5, RPS6, RPS7, RPS8, RPS9, RPSA, TSR1.
RPP30 is functionally linked, without direction, to [shared input] RIOK3.